Text mining of the figure suggests these Homo sapiens genes: RHO, GMPS, PDE6B, PDE6A, GC
Text mining of the figure suggests these Mus musculus genes: tb, Ty, Rho, Gmps, Pde6b, Pde6a, Gc

Caption: Mechanism of action of MPA. This schematic shows the guanine nucleotide synthesis via the de novo and salvage pathway, and the mechanism of action of MPA inhibition of the de novo pathway. The phototransduction cascade is also shown, highlighting the mutant PDE6b subunit and PDE6 enzyme. In rd10 mice, the mutation leads to intracellular elevation of cGMP and calcium, triggering cell death via an alternative pathway or calpain, respectively. The alternative pathway is associated with PKG, HDAC, and PARP. PRPP, phoribosyl-1-pyrophosphate; HGPRTase, hypoxanthine-guanine phosphoribosyltransferase; IMP, inosine 5′-monophosphate; XMP, xanthosine monophosphate; GMPS, GMP synthetase; RDR, ribonucleotide diphosphate reductase; GK, guanylate kinase; NDPK, nucleoside diphosphate kinase; GC, guanylate cyclase; GCAP, GC-activating protein; PKG, protein kinase G; HDAC, histone deacetylase; PARP, poly-ADP-ribose-polymerase; CNG, cyclic nucleotide-gated ion channel; NAD, nicotinamide adenine dinucleotide; RHO, rhodopsin; T, transducin; ATP, adenosine triphosphate; *activate form of molecule.
Paper: Suppression of cGMP-Dependent Photoreceptor Cytotoxicity With Mycophenolate Is Neuroprotective in Murine Models of Retinitis Pigmentosa. Paul Yang, et al. Invest Ophthalmol Vis Sci. 2020 Aug;61(10):25. PMC7441375, F9
Pathway figure: Action of MPA
